Relations of Homo sapiens FAM169A in Comparative Toxicogenomics Database, through Pathway Commons
This database curates links between chemicals and genes. Its gene-to-gene pairs are inferred by rule, often only because both genes are linked to the same chemical, so the cited papers may not show a direct effect.

FAM169A has its expression controlled by NOG [PMID 27188386].
FAM169A is affected by 17beta-estradiol [PMID 31614463]; 2,3,7,8-tetrachlorodibenzodioxine [PMID 21632981, 22298810]; Copper [PMID 20971185]; Delta(9)-tetrahydrocannabinol [PMID 16597638]; FR900359 [PMID 37730182]; S-(1,2-dichlorovinyl)-L-cysteine [PMID 35811015]; acrylamide [PMID 32763439]; aflatoxin B1 [PMID 30157460]; all-trans-retinoic acid [PMID 20488242, 23830798]; benzo[a]pyrene [PMID 27901495]; caffeine [PMID 35688186]; clothianidin [PMID 29044138]; coumarin [PMID 35688186]; coumestrol [PMID 19167446]; cyclosporin A [PMID 21632981, 25562108, 27989131]; dorsomorphin [PMID 27188386]; doxorubicin [PMID 29803840]; lead(0) [PMID 28903495]; leflunomide [PMID 28988120]; mercury dibromide [PMID 26272509, 27188386]; mercury dichloride [PMID 27188386]; nickel atom [PMID 25583101]; p-chloromercuribenzoic acid [PMID 26272509]; phenylmercury acetate [PMID 26272509, 27188386]; polychlorobiphenyl [PMID 21334430].
FAM169A is affected by potassium chromate [PMID 22714537]; sunitinib [PMID 31533062]; urethane [PMID 28818685]; ursodeoxycholic acid [PMID 18422935]; valproic acid [PMID 17963808, 23179753, 24935251, 25979313, 27188386]; vorinostat [PMID 27188386].